beta-solanine (cpd25606) in ModelSEED biochemistry

formula C39H64NO11, charge 1, mass 721.0; SMILES C[C@H]1CC[C@@H]2[C@@H](C)[C@H]3[C@H](C[C@H]4[C@@H]5CC=C6C[C@@H](O[C@@H]7O[C@H](CO)[C@H](O)[C@H](O[C@@H]8O[C@H](CO)[C@@H](O)[C@H](O)[C@H]8O)[C@H]7O)CC[C@]6(C)[C@H]5CC[C@]34C)[NH+]2C1; InChIKey OCVQAFQRXHOFMV-IEGURRFDSA-O

MetaCyc CPD-9212

Formed in:
- beta-D-Galactopyranoside, (3beta)-solanid-5-en-3-yl + UDP-GLUCOSE <=> UDP + H+ + beta-solanine (rxn25205)
- UDP-glucose + beta-D-Galactopyranoside, (3beta)-solanid-5-en-3-yl <=> UDP + H+ + beta-solanine (rxn37375)
Consumed in:
- UDP-L-rhamnose + beta-solanine <=> UDP + H+ + alpha-solanine (rxn25211, EC 2.4.1.-)